Kinetic measurements of one enzymatic reaction
Also curated for: Escherichia coli EC 2.7.7.76 molybdenum cofactor cytidylyltransferase (PMID 19542235).

Reaction: CTP + Mo-Molybdopterin + MocA <-> Enzyme-ligand complex (SABIO-RK)